Pathway figure: Genes for which a correlation with Wnt/Beta-catenin signaling was indicated by MetaCore pathway analysis
Paper: Multilayer-omics analysis of renal cell carcinoma, including the whole exome, methylome and transcriptome. Eri Arai, et al. Int J Cancer. 2014 Sep 15;135(6):1330-1342. PMC4235299, F1
Automatic matches of the figure's words to Homo sapiens gene names (unchecked): APC, CNKSR3, MED12, CCNC

Caption: Genes for which a correlation with Wnt/β-catenin signaling was indicated by MetaCore pathway analysis. The numbers of genetic aberrations, DNA hyper- or hypo-methylation and/or increased or reduced mRNA expression (shown in Supporting Information Table ) detected among the 67 examined RCCs are indicated schematically: legends are shown at the left of the panel. The 36 marked genes that showed genetic aberration, DNA methylation alterations and/or mRNA expression alterations in one or more RCCs were correlated with Wnt/β-catenin signaling.
